MNXR143830: UDP-glucose:sterol 3-O-beta-D-glucosyltransferase

Reaction: UDP (MNXM1102128) + sitosteryl 3-beta-D-glucoside (MNXM14612) + H(+) (MNXM1) = UDP-alpha-D-glucose (MNXM1364019) + sitosterol (MNXM1371567)
Mass and charge balanced.
Compounds:
- UDP (MNXM1102128; chebi:58223), C9H11N2O12P2, charge -3, SMILES O=C1C=CN([C@@H]2O[C@H](COP(=O)([O-])OP(=O)([O-])[O-])[C@@H](O)[C@H]2O)C(=O)N1
- sitosteryl 3-beta-D-glucoside (MNXM14612; chebi:67554), C35H60O6, charge 0, SMILES CC[C@H](CC[C@@H](C)[C@H]1CC[C@H]2[C@@H]3CC=C4C[C@@H](O[C@@H]5O[C@H](CO)[C@@H](O)[C@H](O)[C@H]5O)CC[C@]4(C)[C@H]3CC[C@]12C)C(C)C
- H(+) (MNXM1; mnx:PROTON), H, charge 1, SMILES [H+]
- UDP-alpha-D-glucose (MNXM1364019; chebi:58885), C15H22N2O17P2, charge -2, SMILES O=C1C=CN([C@@H]2O[C@H](COP(=O)([O-])OP(=O)([O-])O[C@H]3O[C@H](CO)[C@@H](O)[C@H](O)[C@H]3O)[C@@H](O)[C@H]2O)C(=O)N1
- sitosterol (MNXM1371567; chebi:27693), C29H50O, charge 0, SMILES CC[C@H](CC[C@@H](C)[C@H]1CC[C@H]2[C@@H]3CC=C4C[C@@H](O)CC[C@]4(C)[C@H]3CC[C@]12C)C(C)C
EC numbers: 2.4.1.173 (sterol 3beta-glucosyltransferase)

The same reaction in each source database:
- MetaCyc RXN-12128 (UDP-glucose:sterol 3-O-beta-D-glucosyltransferase): UDP-alpha-D-glucose + sitosterol => UDP + beta-sitosterol 3-O-beta-D-glucoside + H+
- Rhea 61832: sitosterol + UDP-alpha-D-glucose = sitosteryl 3-beta-D-glucoside + UDP + H(+)
- ModelSEED rxn22420 (UDP-glucose:sterol 3-O-beta-D-glucosyltransferase; RXN-12128.c): Sitosterol + UDP-GLUCOSE = UDP + 3-O-beta-D-glucosyl-beta-sitosterol
- ModelSEED rxn22422 (UDP-glucose:sterol 3-O-beta-D-glucosyltransferase; RXN-12128.e): Sitosterol + UDP-GLUCOSE = UDP + 3-O-beta-D-glucosyl-beta-sitosterol
- ModelSEED rxn28215 (UDP-glucose:sterol 3-O-beta-D-glucosyltransferase; RXN-12128.v): Sitosterol + UDP-GLUCOSE = UDP + 3-O-beta-D-glucosyl-beta-sitosterol
- ModelSEED rxn37111 (UDP-glucose:sterol 3-O-beta-D-glucosyltransferase; RXN-12128.c.metaexp.CPD-12575): UDP-glucose + Sitosterol = UDP + 3-O-beta-D-glucosyl-beta-sitosterol
- ModelSEED rxn37112 (UDP-glucose:sterol 3-O-beta-D-glucosyltransferase; RXN-12128.e.metaexp.CPD-12575): UDP-glucose + Sitosterol = UDP + 3-O-beta-D-glucosyl-beta-sitosterol
- ModelSEED rxn37714 (UDP-glucose:sterol 3-O-beta-D-glucosyltransferase; RXN-12128.v.araexp.CPD-12575): UDP-glucose + Sitosterol = UDP + 3-O-beta-D-glucosyl-beta-sitosterol
